# References for The rBAT Transport Accessory Protein (rBAT) Family (TC 8.A.9)

Agrawal, P., S. Chen, A. de Pablos, F. Jame-Chenarboo, E. Miera Saenz de Vega, F. Darvishian, I. Osman, A. Lujambio, L.K. Mahal, and E. Hernando. (2024). Integrated functional screens and multi-omics analyses identify α-2,3-sialylation as essential for melanoma maintenance. bioRxiv.
Baumer, Y., S. McCurdy, M. Alcala, N. Mehta, B.H. Lee, M.H. Ginsberg, and W.A. Boisvert. (2017). CD98 regulates vascular smooth muscle cell proliferation in atherosclerosis. Atherosclerosis 256: 105-114.
Colavita, I., E. Nigro, D. Sarnataro, O. Scudiero, V. Granata, A. Daniele, A. Zagari, A. Pessi, and F. Salvatore. (2015). Membrane protein 4F2/CD98 is a cell surface receptor involved in the internalization and trafficking of human β-Defensin 3 in epithelial cells. Chem Biol 22: 217-228.
Console, L., M. Scalise, S. Salerno, R. Scanga, D. Giudice, L. De Bartolo, A. Tonazzi, and C. Indiveri. (2022). N-glycosylation is crucial for trafficking and stability of SLC3A2 (CD98). Sci Rep 12: 14570.
Cui, Y., L. Qin, D. Tian, T. Wang, L. Fan, P. Zhang, and Z. Wang. (2018). ZEB1 Promotes Chemoresistance to Cisplatin in Ovarian Cancer Cells by Suppressing SLC3A2. Chemotherapy 63: 262-271.
Devés, R. and C.A.R. Boyd. (2000). Surface Antigen CD98(4F2): not a single membrane protein, but a family of proteins with multiple functions. J. Membrane Biol. 173: 165-177.
Digomann, D., A. Linge, and A. Dubrovska. (2019). SLC3A2/CD98hc, autophagy and tumor radioresistance: a link confirmed. Autophagy 15: 1850-1851.
Estévez, R., M. Camps, A.M. Rojas, X. Testar, R. Devés, M.A. Hediger, A. Zorzano, and M. Palacín. (1998). The amino acid transport system y+L/4F2hc is a heteromultimeric complex. FASEB J. 12: 1319-1329.
Estrach S., Lee SA., Boulter E., Pisano S., Errante A., Tissot FS., Cailleteau L., Pons C., Ginsberg MH. and Feral CC. (2014). CD98hc (SLC3A2) loss protects against ras-driven tumorigenesis by modulating integrin-mediated mechanotransduction. Cancer Res. 74(23):6878-89.
Fernández, E., M. Jiménez-Vidal, M. Calvo, A. Zorzano, F. Tebar, M. Palacín, and J. Chillarón. (2006). The structural and functional units of heteromeric amino acid transporters. The heavy subunit rBAT dictates oligomerization of the heteromeric amino acid transporters. J. Biol. Chem. 281: 26552-26561.
Foley, M.H., E.C. Martens, and N.M. Koropatkin. (2018). SusE facilitates starch uptake independent of starch binding in B. thetaiotaomicron. Mol. Microbiol. 108: 551-566.
Fort, J., A. Nicolàs-Aragó, and M. Palacín. (2021). The Ectodomains of rBAT and 4F2hc Are Fake or Orphan α-Glucosidases. Molecules 26:.
Franca, R., E. Veljkovic, S. Walter, C.A. Wagner, and F. Verrey. (2005). Heterodimeric amino acid transporter glycoprotein domains determining functional subunit association. Biochem. J. 388: 435-443.
Jiang, Y. and M. Sun. (2024). SLC7A11: the Achilles heel of tumor? Front Immunol 15: 1438807.
Keriel, A., E. Botella, S. Estrach, G. Bragagnolo, A.C. Vergunst, C.C. Feral, and D. O''Callaghan. (2015). Brucella Intracellular Life Relies on the Transmembrane Protein CD98 Heavy Chain. J Infect Dis 211: 1769-1778.
Krautz-Peterson, G., S. Camargo, K. Huggel, F. Verrey, C.B. Shoemaker, and P.J. Skelly. (2007). Amino acid transport in schistosomes: Characterization of the permeaseheavy chain SPRM1hc. J. Biol. Chem. 282: 21767-21775.
Liao, L., P. Yang, W. Zhang, S. Yu, H. Jing, and X. Zheng. (2024). CD98hc promotes drug resistance in extranodal natural killer/T cell lymphoma through tumor cell-derived small extracellular vesicles. Sci Signal 17: eadf9388.
Malandro, M.S and M.S. Kilberg. (1996). Molecular biology of mammalian amino acid transporters. Annu. Rev. Biochem. 65: 305-336.
Markovich, D., G. Stange, J. Bertran, M. Palacin, A. Werner, J. Biber, and H. Murer. (1993). Two mRNA transcripts (rBAT-1 and rBAT-2) are involved in system b0,+-related amino acid transport. J. Biol. Chem. 268: 1362-1367.
Martin, K.R., J.A. Day, J.A. Hansen, D.B. D''Silva, H.L. Wong, A. Garnham, J.J. Sandow, B. Nijagal, N. Wilson, and I.P. Wicks. (2023). CD98 defines a metabolically flexible, proinflammatory subset of low-density neutrophils in systemic lupus erythematosus. Clin Transl Med 13: e1150.
Mastroberardino, L., B. Spindler, R. Pfeiffer, P.J. Skelly, J. Loffing, C.B. Shoemaker, and F. Verrey. (1998). Amino-acid transport by heterodimers of 4F2hc/CD98 and members of a permease family. Nature 395: 288-291.
Montero, J.C., E. Calvo-Jiménez, S. Del Carmen, M. Abad, A. Ocaña, and A. Pandiella. (2022). Surfaceome analyses uncover CD98hc as an antibody drug-conjugate target in triple negative breast cancer. J Exp Clin Cancer Res 41: 106.
Nguyen, N.N.T., Y.S. Lim, L.P. Nguyen, S.C. Tran, T.T.D. Luong, T.T.T. Nguyen, H.T. Pham, H.N. Mai, J.W. Choi, S.S. Han, and S.B. Hwang. (2018). Hepatitis C Virus Modulates Solute carrier family 3 member 2 for Viral Propagation. Sci Rep 8: 15486.
Ohno, H., Y. Nakatsu, H. Sakoda, A. Kushiyama, H. Ono, M. Fujishiro, Y. Otani, H. Okubo, M. Yoneda, T. Fukushima, Y. Tsuchiya, H. Kamata, F. Nishimura, H. Kurihara, H. Katagiri, Y. Oka, and T. Asano. (2011). 4F2hc stabilizes GLUT1 protein and increases glucose transport activity. Am. J. Physiol. Cell Physiol. 300: C1047-1054.
Palacín, M. and Y. Kanai. (2004). The ancillary proteins of HATs: SLC3 family of amino acid transporters. Pflugers Arch 447: 490-494.
Palacín, M., R. Estévez, J. Bertran, and A. Zorzano. (1998). Molecular biology of mammalian plasma membrane amino acid transporters. Physiol. Rev. 78: 969-1054.
Pandey, B., M. Aarthy, M. Sharma, S.K. Singh, and V. Kumar. (2020). Computational analysis identifies druggable mutations in human rBAT mediated Cystinuria. J Biomol Struct Dyn 1-10. [Epub: Ahead of Print]
Puris, E., S. Auriola, S. Petralla, R. Hartman, M. Gynther, E.C.M. de Lange, and G. Fricker. (2022). Altered protein expression of membrane transporters in isolated cerebral microvessels and brain cortex of a rat Alzheimer''s disease model. Neurobiol Dis 169: 105741.
Ren, Y., L. Fan, L. Wang, Y. Liu, J. Zhang, B. Wang, R. Chen, X. Chen, L. Zhuang, Y. Zhang, H. Sun, J. Li, W. Shi, and H. Jin. (2025). SSRP1/SLC3A2 Axis in Arginine Transport: A New Target for Overcoming Immune Evasion and Tumor Progression in Peripheral T-Cell Lymphoma. Adv Sci (Weinh) 12: e2415698.
Reynolds, B., P. Roversi, R. Laynes, S. Kazi, C.A. Boyd, and D.C. Goberdhan. (2009). Drosophila expresses a CD98 transporter with an evolutionarily conserved structure and amino acid-transport properties. Biochem. J. 420: 363-372.
Rullo-Tubau, J., M. Martinez-Molledo, P. Bartoccioni, I. Puch-Giner, &.#.1.9.3.;. Arias, S. Saen-Oon, C. Stephan-Otto Attolini, R. Artuch, L. Díaz, V. Guallar, E. Errasti-Murugarren, M. Palacín, and O. Llorca. (2024). Structure and mechanisms of transport of human Asc1/CD98hc amino acid transporter. Nat Commun 15: 2986.
Sato, H., A. Shiiya, M. Kimata, K. Maebara, M. Tamba, Y. Sakakura, N. Makino, F. Sugiyama, K. Yagami, T. Moriguchi, S. Takahashi, and S. Bannai. (2005). Redox imbalance in cystine/glutamate transporter-deficient mice. J. Biol. Chem. 280: 37423-37429.
Torrents, D., R. Estévez, M. Pineda, E. Fernández, J. Lloberas, Y.-B. Shi, A. Zorzano, and M. Palacín. (1998). Identification and characterization of a membrane protein (y+L amino acid transporter-1) that associates with 4F2hc to encode the amino acid transport activity y+L: a candidate gene for lysinuric protein intolerance. J. Biol. Chem. 273: 32437-32445.
Uemura, T., H.F. Yerushalmi, G. Tsaprailis, D.E. Stringer, K.E. Pastorian, L. Hawel, 3rd, C.V. Byus, and E.W. Gerner. (2008). Identification and characterization of a diamine exporter in colon epithelial cells. J. Biol. Chem. 283: 26428-26435.
Xia, P. and A. Dubrovska. (2023). CD98 heavy chain as a prognostic biomarker and target for cancer treatment. Front Oncol 13: 1251100.
Yan, Y., S. Vasudevan, H.T. Nguyen, and D. Merlin. (2008). Intestinal epithelial CD98: an oligomeric and multifunctional protein. Biochim. Biophys. Acta. 1780: 1087-1092.
Zhang, J., F. Xiang, Y. Ding, W. Hu, H. Wang, X. Zhang, Z. Lei, T. Li, P. Wang, and X. Kang. (2024). Identification and validation of RNA-binding protein SLC3A2 regulates melanocyte ferroptosis in vitiligo by integrated analysis of single-cell and bulk RNA-sequencing. BMC Genomics 25: 236.